Organism: Homo sapiens

Regulation collected from pathway and interaction resources:
CTNNB1 (Catenin beta-1) induces transcription of [this gene product] [TransmiR; PMID 26602384]

Target: hsa-miR-770-5p
Identifier: MIMAT0003948